Relations of Homo sapiens cob(II)alamin in Recon X, through Pathway Commons
The pairs below are inferred automatically from reactions and complexes. Any citations are for those, not for the pair itself.

cob(II)alamin is produced from aquacob(III)alamin [PMID 14633777].
cob(II)alamin is used to produce S-adenosyl-L-homocysteine [PMID 10377254]; methylcobalamin [PMID 10377254].
cob(II)alamin reacts with S-adenosyl-L-methionine [PMID 10377254].